3-hydroxy-C26-CoA (cpd16775) in ModelSEED biochemistry

Formed in:
- NADPH + H+ + 3-keto-C26-CoA <=> NADP + 3-hydroxy-C26-CoA (rxn13005)
Consumed in:
- 3-hydroxy-C26-CoA <=> H2O + trans-2-C26-CoA (rxn13169)